Pyrophosphate hydrolysis

Organism: Homo sapiens
Source: Reactome R-HSA-71737; GO: diphosphate metabolic process (GO:0071344)

Parent pathway: Metabolism

Many biosynthetic reactions are coupled to the cleavage of ATP to yield AMP and pyrophosphate. These reactions are typically freely reversible when carried out with purified substrates and enzymes in vitro. In vivo, however, the pyrophosphate is rapdily and essentially irreversibly hydrolyzed by a ubiquitous inorganic pyrophosphatase. This hydrolysis has the effect of pulling the first reaction strongly in the direction of biosynthesis, at the expense of two high-energy phosphate bonds. Studies of human cells have identified two forms of the enzyme, one localized to the cytosol and the other to the mitochondrial matrix (Raja et al. 1981).
Pyrophosphatase activity has likewise been shown for LHPP (Phospholysine phosphohistidine inorganic pyrophosphate phosphatase). Recent work indicates that LHPP acts as well to dephosphorylate phosphohistidine residues, that variants of it may be associated with suceptibilty to depression, and that it may be a tumor suppressor (reviewed in Gohla 2019), although without the molecular detail needed for a Reactome annotation.
References, PMID: 30030002, 6120771

Steps (the source gives no order):

Step 1: pyrophosphate + H2O => 2 orthophosphate [mitochondrial]
Mitochondrial PPA2 (pyrophosphatase (inorganic) 2) catalyzes the hydrolysis of pyrophosphate to yield two molecules of orthophosphate. The enzyme requires Mg++ for activity (Curbo et al. 2006). The enzyme is inferred to be a homodimer by analogy to its cytosolic isoform.
Equation: H2O + PPi → 2 Pi
Location: mitochondrial matrix
Catalyst: PPA2 dimer, inorganic diphosphate phosphatase activity (EC 3.6.1.1)
Activated by: Mg2+
Where:
  PPA2 dimer = complex of 2 PPA2
References, PMID: 16300924

Step 2: LHPP:Mg2+ dimer hydrolyses PPi
Inorganic pyrophosphate (PPi) is continuously produced as a result of ATP-utilising biosynthesis of protein, RNA, and DNA. Inorganic pyrophosphatase (PPase) catalyses the hydrolysis of PPi into two orthophosphates (Pi) thereby minimizing the cellular level of PPi and driving otherwise reversible reactions in the direction of PPi generation. Phospholysine phosphohistidine inorganic pyrophosphate phosphatase (LHPP) is a dimeric protein, binding a Mg2+ in each subunit which can mediate the hydrolysis of PPi to 2xPi (Yokoi et al. 2003, Koike et al. 2006). LHPP is expressed in thyrocytes, located in the cytosol and nucleoplasm. In addition, LHPP is more prominently expressed in hyperfunctional states of the thyroid, such as in Graves disease and autonomously functional thyroid nodule (AFTN) (Koike et al. 2006).
More recent work indicates that LHPP acts as well to dephosphorylate phosphohistidine residues, that variants of it may be associated with suceptibilty to depression, and that it may be a tumor suppressor (reviewed in Gohla 2019), although without the molecular detail needed for a Reactome annotation.
Equation: H2O + PPi → 2 Pi
Location: cytosol
Catalyst: LHPP:Mg2+ dimer, inorganic diphosphate phosphatase activity (EC 3.6.1.1)
Where:
  LHPP:Mg2+ dimer = complex of 2 LHPP:Mg2+
  LHPP:Mg2+ = complex of Mg2+, LHPP
References, PMID: 30030002, 12801912, 16430861

Step 3: PPA1 hydrolyzes pyrophosphate to orthophosphate
Cytosolic PPA1 (pyrophosphatase (inorganic) 1) catalyzes the hydrolysis of pyrophosphate to yield two molecules of orthophosphate. The enzyme, a homodimer, requires Mg++ for activity (Fisher et al. 1974; Pynes and Younathan 1967; Thuiller et al. 1978).
Equation: H2O + PPi → 2 Pi
Location: cytosol
Catalyst: PPA1 dimer, inorganic diphosphate phosphatase activity (EC 3.6.1.1)
Activated by: Mg2+
Where:
  PPA1 dimer = complex of 2 PPA1
References, PMID: 6022858, 4130389, 656444
Follows, from another pathway: UTP + D-glucose 1-phosphate => pyrophosphate + UDP-glucose (in Glycogen synthesis); Activation of inorganic sulfate forms APS (in Transport and metabolism of PAPS); PRPP + H2O + L-Glutamine => 5-Phosphoribosylamine + L-Glutamate + PPi (in Purine ribonucleoside monophosphate biosynthesis); XMP + L-Glutamine + ATP + H2O => GMP + L-Glutamate + AMP + pyrophosphate (in Purine ribonucleoside monophosphate biosynthesis); UMPS dimer transfers phosphoribosyl group to ORO to form OMP (in Pyrimidine biosynthesis); Adenine + PRPP => AMP + PPi (in Purine salvage); guanine or hypoxanthine + PRPP => GMP or IMP + PPi (HPRT1) (in Purine salvage); NUDT1 hydrolyses 2-oxo-dATP to 2-oxo-dAMP (in Phosphate bond hydrolysis by NUDT proteins); NUDT1 hydrolyses 2-oxo-ATP to 2-oxo-AMP (in Phosphate bond hydrolysis by NUDT proteins); NUDT1 hydrolyses 8-oxo-dATP to 8-oxo-dAMP (in Phosphate bond hydrolysis by NUDT proteins); NUDT1 hydrolyzes N6-methyl-ATP to N6-methyl-AMP (in Phosphate bond hydrolysis by NUDT proteins); NUDT1 hydrolyzes N6-methyl-dATP to N6-methyl-dAMP (in Phosphate bond hydrolysis by NUDT proteins); NUDT1 hydrolyzes O6-methyl-dGTP to O6-methyl-dGMP (in Phosphate bond hydrolysis by NUDT proteins); aspartate + glutamine + ATP <=> asparagine + glutamate + AMP + pyrophosphate [ASNS] (in Aspartate and asparagine metabolism); ASS1 tetramer:NMRAL1 dimer:NADPH transforms L-Asp and L-Cit to ARSUA (in Urea cycle); acetate + CoA + ATP => acetyl-CoA + AMP + pyrophosphate [cytosolic] (in Ethanol oxidation)

Members (3): LHPP, PPA1, PPA2